MNXR120036: reaction in the MetaNetX namespace

Reaction: CO2 + (7R)-trans-hinokiresinol = 4-coumaryl-4-coumarate
Mass and charge balanced.
Compounds:
- CO2 (MNXM13; chebi:16526), CO2, charge 0, SMILES O=C=O
- (7R)-trans-hinokiresinol (MNXM148565; metacycM:CPD-17607), C17H16O2, charge 0, SMILES C=C[C@H](/C=C/C1=CC=C(O)C=C1)C1=CC=C(O)C=C1
- 4-coumaryl-4-coumarate (MNXM147385; metacycM:CPD-17610), C18H16O4, charge 0, SMILES O=C(/C=C/C1=CC=C(O)C=C1)OC/C=C/C1=CC=C(O)C=C1

The same reaction in each source database:
- MetaCyc RXN-16372: 4-coumaryl-4-coumarate => (7R)-trans-hinokiresinol + CO2
- ModelSEED rxn42462: 4-coumaryl-4-coumarate = CO2 + (7R)-(E)-hinokiresinol
